Pathway figure: Significance of phospholipid acyltransferases for cancer cells
Paper: Phospholipid Acyltransferases: Characterization and Involvement of the Enzymes in Metabolic and Cancer Diseases. Jan Korbecki, et al. Cancers (Basel). 2024 Jun;16(11). PMC11171337, F3
Text mining of the figure suggests these Homo sapiens genes: WNT1, WNT2, WNT2B, WNT3, WNT3A, WNT4, WNT6, WNT7A, WNT7B, WNT8A, WNT8B, WNT9A, WNT9B, WNT10A, WNT10B, WNT11, WNT16, WNT5A, WNT5B, EGFR, PLA2G1B, PLA2G2A, PLA2G6, PLA2G3, PLA2G5, PLA2G7, PLA2G10, PLA2G12A, PLA2G12B, PLA2G2C, PLA2G2D, PLA2G2E, PLA2G2F, PLA2G4A, PLA2G4C, PLA2G4D, PTGS2, CD8A, CD8B

Caption: The significance of phospholipid acyltransferases for cancer cells. Phospholipid acyltransferases are enzymes in the synthesis pathway of phospholipids and TAG. The increased activity of certain phospholipid acyltransferases (GPAM, GPAT3, GPAT4, AGPAT2, and MBOAT7) boosts TAG production. After synthesis, TAG form lipid droplets. These enzymes (LPCAT1, LPCAT2, and MBOAT7) can also indirectly influence lipid droplet biogenesis. Lipid droplets are involved in chemoresistance, as they can accumulate lipophilic substances, including many anticancer drugs; consequently, these drugs are not present in the organelles where they exhibit anticancer effects. Lipid droplets also bind calreticulin, preventing this protein from being found in the cell membrane. When cancer cells die due to anticancer drugs, calreticulin from the cell membrane activates cytotoxic CD8+ T cells. Reduced calreticulin in the cell membrane disrupts this mechanism. Glycerophospholipids are also involved in cancer processes as structural elements of cells. Therefore, cancer cells, which divide frequently, must exhibit increased glycerophospholipid synthesis, hence the activity of phospholipid acyltransferases. Some phospholipid acyltransferases incorporate PUFAs into glycerophospholipids (AGPAT3, AGPAT4, AGPAT5, LPCAT3, and LPCAT4). However, not all acyltransferases in the Lands cycle incorporate PUFAs into phospholipids. For example, LPCAT1, MBOAT1, and MBOAT2 incorporate oleic acid into the sn-2 position of phospholipids. Phospholipids can contain arachidonic acid, which can be released by PLA2 and processed into PGE2 by cyclooxygenase-2 (COX-2). This bioactive lipid is involved in cancer processes. Phospholipids containing PUFAs can also undergo peroxidation. Therefore, increased activity of phospholipid acyltransferases, which modify the fatty acid composition in phospholipids, changes the susceptibility of cancer cells to ferroptosis. Phospholipid acyltransferases affect cancer cell metabolism, increasing cholesterol production through the Wnt pathway. Cholesterol and PUFA-containing phospholipids form lipid rafts, influencing membrane receptors that require lipid rafts for their activity, such as EGFR. Thus, phospholipid acyltransferases, by directly producing PUFA-containing phospholipids and indirectly increasing cholesterol synthesis, enhance EGFR activation and weaken the effect of EGFR inhibitors. This is a mechanism of chemoresistance against EGFR inhibitors
